An enzyme

Reaction:
- isethionate + NADP+ = 2-sulfoacetaldehyde + NADPH + H+

Reactions in KEGG:
- Sulfoacetaldehyde + NADPH + H+ <=> 2-Hydroxyethanesulfonate + NADP+ (R02600)

Substrates:
- isethionate; NADP+

Products:
- 2-sulfoacetaldehyde; NADPH; H+

Pathways:
- Taurine and hypotaurine metabolism (map00430)
- Metabolic pathways (map01100)

Name of this enzyme: sulfoacetaldehyde reductase (NADPH)
EC 1.1.1.313
Class: Oxidoreductases > Acting on the CH-OH group of donors > With NAD+ or NADP+ as acceptor
Systematic name: isethionate:NADP+ oxidoreductase
Also called: isfD (gene name)

Comment:
- Catalyses the reaction only in the opposite direction. Involved in taurine degradation. The bacterium Chromohalobacter salexigens strain DSM 3043 possesses two enzymes that catalyse this reaction, a constitutive enzyme (encoded by isfD2) and an inducible enzyme (encoded by isfD). The latter is induced by taurine, and is responsible for most of the activity observed in taurine-grown cells. cf. EC 1.1.1.433, sulfoacetaldehyde reductase (NADH).

Orthologs:
- sulfoacetaldehyde reductase (isfD, K15373)

History:
- EC 1.1.1.313 created 2011, modified 2022

References:
- Krejcik Z et al. Isethionate formation from taurine in Chromohalobacter salexigens: purification of sulfoacetaldehyde reductase. Microbiology 156:1547-55 (2010) PMID:20133363
